Glycolate biosynthesis in Cupriavidus necator (strain ATCC 17699 / DSM 428 / KCTC 22496 / NCIMB 10442 / H16 / Stanier 337) (Ralstonia eutropha)

Class: Organic acid metabolism

Sub-pathway: glycolate from 2-phosphoglycolate
Step 1 of 1: Phosphoglycolate phosphatase, chromosomal, gene cbbZC (H16_B1387), UniProt P40852, EC 3.1.3.18
  2-phosphoglycolate + H2O = glycolate + phosphate [RHEA:14369]
  Cofactors: Mg(2+)
Step 1 of 1: Phosphoglycolate phosphatase, plasmid, gene cbbZP (PHG419), UniProt P40853, EC 3.1.3.18
  2-phosphoglycolate + H2O = glycolate + phosphate [RHEA:14369]
  Cofactors: Mg(2+)
  Function: Specifically catalyzes the dephosphorylation of 2-phosphoglycolate. Is involved in the dissimilation of the intracellular 2-phosphoglycolate formed during the DNA repair of 3'-phosphoglycolate ends, a major class of DNA lesions induced by oxidative stress (By similarity).
